# minichromosome maintenance complex-binding protein
KEGG ortholog K28390
Symbol: MCMBP

Functional classification
- KEGG Orthology (KO) > Brite Hierarchies > Protein families: genetic information processing > DNA replication proteins
- DNA replication proteins > Eukaryotic type > DNA Replication Initiation Factors > Other initiation factors

Genes in model organisms
- Homo sapiens (human): MCMBP
- Mus musculus (house mouse): Mcmbp
- Drosophila melanogaster (fruit fly): CG3430
- Arabidopsis thaliana (thale cress): ETG1
- Rattus norvegicus (rat): Mcmbp
- Danio rerio (zebrafish): mcmbp
- Schizosaccharomyces pombe (fission yeast): mcb1
- Oryza sativa japonica (Japanese rice): 4327146

References
- Nishiyama A et al. MCM-BP regulates unloading of the MCM2-7 helicase in late S phase. Genes Dev 25:165-75 (2011) doi:10.1101/gad.614411
